Reaction: ATP + Coenzyme A + Myristic acid <-> Diphosphate + AMP + Myristoyl-CoA (SABIO-RK)

Arabidopsis thaliana: Acid--thiol ligases (EC 6.2.1), 4CLL5 (Q84P21). Source: Jasmonates meet fatty acids: functional analysis of a new acyl-coenzyme A synthetase family from Arabidopsis thaliana (PMID 18267944).
  - Myristic acid + Coenzyme A + ATP => Diphosphate + AMP + Myristoyl-CoA; rate law Michaelis-Menten; recombinant; pH 7.5; concentration(Myristic acid) 4e-06 to 0.0016 M, kcat 0.96 ± 0.2 s^-1, kcat/Km(Myristic acid) 2.64e+04 M^-1 s^-1, Km(Myristic acid) 3.6e-05 ± 2.2e-05 M, concentration(Coenzyme A) 0.0005 M, concentration(unknown compound) 0.002 to 0.008 mg/ml, concentration(ATP) 0.005 M
Arabidopsis thaliana: Acid--thiol ligases (EC 6.2.1), 4CLL9 (Q84P23). Source: Jasmonates meet fatty acids: functional analysis of a new acyl-coenzyme A synthetase family from Arabidopsis thaliana (PMID 18267944).
  - Myristic acid + ATP + Coenzyme A => AMP + Myristoyl-CoA + Diphosphate; rate law Michaelis-Menten; recombinant; pH 7.5; concentration(Myristic acid) 4e-06 to 0.0016 M, kcat/Km(Myristic acid) 5.72e+04 M^-1 s^-1, concentration(Coenzyme A) 0.0005 M, concentration(ATP) 0.005 M, concentration(unknown compound) 0.002 to 0.008 mg/ml, Km(Myristic acid) 3.5e-05 ± 1e-05 M, kcat 2 ± 0.16 s^-1
Arabidopsis thaliana: Acid--thiol ligases (EC 6.2.1), 4CLL6 (Q84P24). Source: Jasmonates meet fatty acids: functional analysis of a new acyl-coenzyme A synthetase family from Arabidopsis thaliana (PMID 18267944).
  - ATP + Coenzyme A + Myristic acid => Myristoyl-CoA + Diphosphate + AMP; rate law Michaelis-Menten; recombinant; pH 7.5; Km(Myristic acid) 4.75e-05 M, concentration(ATP) 0.005 M, kcat 0.43 s^-1, concentration(Coenzyme A) 0.0005 M, concentration(unknown compound) 0.002 to 0.008 mg/ml, kcat/Km(Myristic acid) 9100 M^-1 s^-1, concentration(Myristic acid) 4e-06 to 0.0016 M
Arabidopsis thaliana: Acid--thiol ligases (EC 6.2.1), 4CLL7 (Q9M0X9). Source: Jasmonates meet fatty acids: functional analysis of a new acyl-coenzyme A synthetase family from Arabidopsis thaliana (PMID 18267944).
  - ATP + Myristic acid + Coenzyme A => Diphosphate + AMP + Myristoyl-CoA; rate law Michaelis-Menten; recombinant; pH 7.5; Km(Myristic acid) 5.4e-05 ± 7e-06 M, concentration(unknown compound) 0.002 to 0.008 mg/ml, concentration(Coenzyme A) 0.0005 M, concentration(ATP) 0.005 M, kcat/Km(Myristic acid) 4.28e+04 M^-1 s^-1, kcat 2.31 ± 0.47 s^-1, concentration(Myristic acid) 4e-06 to 0.0016 M
Arabidopsis thaliana: long-chain-fatty-acid---CoA ligase (EC 6.2.1.3), 4CLL9 (Q84P23). Source: A new type of peroxisomal acyl-coenzyme A synthetase from Arabidopsis thaliana has the catalytic capacity to activate biosynthetic precursors of jasmonic acid (PMID 15677481).
  - Coenzyme A + ATP + Myristic acid => AMP + Myristoyl-CoA + Diphosphate; tissue leaf; rate law Michaelis-Menten; recombinant; pH 7.5; kcat/Km(Myristic acid) 5.719e+04 M^-1 s^-1, Km(Myristic acid) 3.5e-05 ± 1e-05 M, concentration(unknown compound) 0.002 to 0.008 mg/ml, concentration(Coenzyme A) 0.0005 M, concentration(ATP) 0.005 M, concentration(Myristic acid) 4e-06 to 0.0016 M, kcat 2 ± 0.16 s^-1
Arabidopsis thaliana: long-chain-fatty-acid---CoA ligase (EC 6.2.1.3), 4CLL7 (Q9M0X9). Source: A new type of peroxisomal acyl-coenzyme A synthetase from Arabidopsis thaliana has the catalytic capacity to activate biosynthetic precursors of jasmonic acid (PMID 15677481).
  - Coenzyme A + Myristic acid + ATP => AMP + Diphosphate + Myristoyl-CoA; tissue leaf; rate law Michaelis-Menten; recombinant; pH 7.5; Km(Myristic acid) 5.4e-05 ± 7e-06 M, concentration(unknown compound) 0.002 to 0.008 mg/ml, kcat/Km(Myristic acid) 4.276e+04 M^-1 s^-1, concentration(Myristic acid) 4e-06 to 0.0016 M, kcat 2.31 ± 0.47 s^-1, concentration(ATP) 0.005 M, concentration(Coenzyme A) 0.0005 M
Escherichia coli: long-chain-fatty-acid---CoA ligase (EC 6.2.1.3), fadD (P69451). Source: Isolation and characterization of the multiple charge isoforms of acyl-CoA synthetase from Escherichia coli (PMID 3907712).
  - Coenzyme A + ATP + Myristic acid => Diphosphate + AMP + Myristoyl-CoA; rate law Michaelis-Menten; pH 7.5, 37 °C; concentration(Coenzyme A) 0.0005 M, Km(Myristic acid) 2e-07 ± 7e-08 M, concentration(ATP) 0.0025 M
  - ATP + Coenzyme A + Myristic acid => Myristoyl-CoA + Diphosphate + AMP; rate law Michaelis-Menten; pH 7.5, 37 °C; concentration(Coenzyme A) 0.0005 M, concentration(ATP) 0.0025 M, Km(Myristic acid) 2.1e-06 ± 1.5e-06 M
  - Coenzyme A + Myristic acid + ATP => Diphosphate + Myristoyl-CoA + AMP; rate law Michaelis-Menten; pH 7.5, 37 °C; Km(Myristic acid) 1.2e-06 ± 4e-07 M, concentration(Coenzyme A) 0.0005 M, concentration(ATP) 0.0025 M